Activation/Proliferation, T-cells leads to Increase, Allergic Respiratory Hypersensitivity Response
Key event relationship 1701, AOP-Wiki
Upstream event: Activation/Proliferation, T-cells
Downstream event: Increase, Allergic Respiratory Hypersensitivity Response

Taxa (evidence): human (high), mouse (high)
Life stages: All life stages
Sex: Unspecific (high)

Part of:
- Covalent Binding, Protein, leading to Increase, Allergic Respiratory Hypersensitivity Response (AOP 39)

Description:
In brief, once antigen has been processed and presented by DCs and Th2 cells activated (KEs 398 and 272), the differentiation and clonal expansion of Th2 cells lead to production of Th2 cytokines that induce immunoglobulin (Ig) class switching to production of antigen-specific allergic antibody (IgE) by B cells and clonal expansion of naive and memory B cell populations. (Dearman et al., 2003) These antibodies are then found throughout the body, in circulation and/or bound to Fce receptors on cells such as mast cells and basophils in tissues, including the respiratory tract. On subsequent re-exposure, antigen can crosslink IgE bound to the surface of the aforementioned cells and induce degranulation, releasing various mediators that lead to the clinical symptoms of asthma and rhinitis.

Empirical evidence:
Type 2 innate lymphoid (GATA3+/CD3-) cells were found in bronchial biopsies of patients exhibiting TDI-induced asthma. (Blomme et al., 2020).
Antihapten antibodies have been found in mice treated epicutaneously with skin and respiratory sensitizers, although they produce qualitatively different immune responses, likely reflecting the different cytokine milieus (Th1 or Th2) produced by the activated T cells in each case. While IgG1 production occurred in response to both groups of chemicals, the skin sensitizers DNCB and oxazalone preferentially drove production of IgG2a, while the respiratory sensitizers TMA and PA preferentially drove production of IgG2b. In addition, only the respiratory sensitizers were associated with an increase in serum IgE. (Dearman and Kimber, 1992, Dearman and Kimber, 1991)

Uncertainties and inconsistencies:
There is still remaining uncertainty regarding the role of IgE in chemical respiratory allergy, because specific IgE has not been demonstrated in all subjects sensitized to chemicals. (Kimber et al., 2014b, Kimber et al., 2014a, Quirce, 2014)
IgE production can occur both in the germinal centers of lymph nodes and locally in the airway mucosa, with the latter reported to be linked to nasal polyps associated with chronic rhinosinusitis and in response to inhaled protein allergens. (Baba et al., 2014, Hoddeson et al., 2010) The extent of germinal center involvement or local IgE production in respiratory sensitizers is currently unknown.
While there is considerable evidence that DCs are likely the most efficient APC for stimulating naive T cells, there is evidence that IgE at the surface of allergen-specific IgE-positive B cells and other APCs, such as alveolar macrophages, may also facilitate antigen presentation. (Zhong et al., 1997) A role for airway and alveolar epithelial cells in antigen presentation and induction and maintenance of adaptive responses is also becoming increasingly recognized. (Hasenberg et al., 2013)
Recent characterizations of the role of IL-21 in mouse models of protein allergy show that IL-21 promotes IgG1 in B cells when IL-4 is in low supply. This was supported by the finding that human ex-vivo naïve B cells from tonsils increased IgG1 but not IgE, suggesting that IgG1 may be associated with skin sensitization. (Gong et al., 2019) IL-21 was found to suppress the IgE response through IL-21R - STAT3 signaling in murine B cells. (Yang et al., 2020) However, these studies focused on murine models of allergy including dust mite and peanut, as well as a 4-hydroxy-3-nigrophenylacetyl-modified globulin, so the relevance of these mechanisms to low molecular weight chemical allergy is not clear.

Known modulating factors:
Modulating Factor (MF) | MF Specification | Effect(s) on the KER | Reference(s)
miR-155 | | Type 2 innate lymphoid cells have been shown to be dependent on miR-155 to induce airway hyperresponse and IgE elevation in mice. Using a murine miR-155 KO model, mice who did not express miR-155 did not display these effects following dermal senstization to toluene diisocyanate, in contrast to control mice. | Blomme et al., 2020)

References:
BABA, S., KONDO, K., TOMA-HIRANO, M., KANAYA, K., SUZUKAWA, K., USHIO, M., SUZUKAWA, M., OHTA, K. & YAMASOBA, T. 2014. Local increase in IgE and class switch recombination to IgE in nasal polyps in chronic rhinosinusitis. Clin Exp Allergy, 44, 701-12.
BLOMME, E. E., PROVOOST, S., BAZZAN, E., VAN EECKHOUTTE, H. P., ROFFEL, M. P., POLLARIS, L., BONTINCK, A., BONATO, M., VANDENBROUCKE, L., VERHAMME, F., JOOS, G. F., COSIO, M. G., VANOIRBEEK, J. A. J., BRUSSELLE, G. G., SAETTA, M. & MAES, T. 2020. Innate lymphoid cells in isocyanate-induced asthma: role of microRNA-155. Eur Respir J, 56.
COLLINS, J. J., ANTEAU, S., CONNER, P. R., CASSIDY, L. D., DONEY, B., WANG, M. L., KURTH, L., CARSON, M., MOLENAAR, D., REDLICH, C. A. & STOREY, E. 2017. Incidence of Occupational Asthma and Exposure to Toluene Diisocyanate in the United States Toluene Diisocyanate Production Industry. Journal of occupational and environmental medicine, 59 Suppl 12, S22-S27.
DEARMAN, R. J. & KIMBER, I. 1991. Differential stimulation of immune function by respiratory and contact chemical allergens. Immunology, 72, 563-70.
DEARMAN, R. J. & KIMBER, I. 1992. Divergent immune responses to respiratory and contact chemical allergens: antibody elicited by phthalic anhydride and oxazolone. Clin Exp Allergy, 22, 241-50.
DEARMAN, R. J., STONE, S., CADDICK, H. T., BASKETTER, D. A. & KIMBER, I. 2003. Evaluation of protein allergenic potential in mice: dose-response analyses. Clin Exp Allergy, 33, 1586-94.
GONG, F., ZHENG, T. & ZHOU, P. 2019. T Follicular Helper Cell Subsets and the Associated Cytokine IL-21 in the Pathogenesis and Therapy of Asthma. Front Immunol, 10, 2918.
HASENBERG, M., STEGEMANN-KONISZEWSKI, S. & GUNZER, M. 2013. Cellular immune reactions in the lung. Immunol Rev, 251, 189-214.
HODDESON, E. K., PRATT, E., HARVEY, R. J. & WISE, S. K. 2010. Local and systemic IgE in the evaluation and treatment of allergy. Otolaryngol Clin North Am, 43, 503-20, viii.
KIMBER, I., DEARMAN, R. J. & BASKETTER, D. A. 2014a. Diisocyanates, occupational asthma and IgE antibody: implications for hazard characterization. J Appl Toxicol, 34, 1073-7.
KIMBER, I., DEARMAN, R. J., BASKETTER, D. A. & BOVERHOF, D. R. 2014b. Chemical respiratory allergy: reverse engineering an adverse outcome pathway. Toxicology, 318, 32-9.
QUIRCE, S. 2014. IgE antibodies in occupational asthma: are they causative or an associated phenomenon? Curr Opin Allergy Clin Immunol, 14, 100-5.
YANG, Z., WU, C. M., TARG, S. & ALLEN, C. D. C. 2020. IL-21 is a broad negative regulator of IgE class switch recombination in mouse and human B cells. J Exp Med, 217.
ZHONG, G., REIS E SOUSA, C. & GERMAIN, R. N. 1997. Antigen-unspecific B cells and lymphoid dendritic cells both show extensive surface expression of processed antigen-major histocompatibility complex class II complexes after soluble protein exposure in vivo or in vitro. J Exp Med, 186, 673-82.